Phenylalanine metabolism in Streptomyces coelicolor A3(2)
Subsystem of Sco-GEM, a genome-scale metabolic model of Streptomyces coelicolor A3(2). It holds 6 reactions and 12 genes.
The model file names no subsystems; reactions are grouped by the subsystem or pathway that their identifiers have in BiGG, VMH, KEGG or MetaCyc, so a group may be only a fragment of its pathway.

reaction | equation | compartment | EC | gene rule | PMID
2-oxopent-4-enoate hydratase | H2O + 2-oxopent-4-enoate ⇌ 4-hydroxy-2-ketovalerate | cytoplasm | 4.2.1.80 | SCP1299 or SCP155c | -
cyclase | 4-hydroxy-2-ketovalerate ⇌ Acetaldehyde + Pyruvate | cytoplasm | 4.1.3.39 | SC4G6.17c or SCP1301 or SCP153c | -
L-Phenylalanine carboxy-lyase | H+ + L-Phenylalanine → CO2 + Phenethylamine | cytoplasm | 4.1.1.53 | - | -
Phenethylamine oxidase | H2O + O2 + Phenethylamine → Hydrogen peroxide + Ammonium + Phenylacetaldehyde | cytoplasm | 1.4.3.6 | - | -
phenylpropanoate:NAD+ delta2-oxidoreductase | NAD+ + 3-phenylpropanoate ⇌ trans-cinnamate + H+ + NADH | cytoplasm | 1.3.1.31 | G_SCO4297 or G_SCO7066 | -
cinnamate dioxygenase | trans-cinnamate + H+ + NADH + O2 → NAD+ + (2E)-3-(5,6-dihydroxycyclohexa-1,3-dien-1-yl)prop-2-enoate | cytoplasm | 1.14.12.19 | G_SCO1923 or G_SCO2106 or G_SCO2469 or G_SCO6039 or G_SCO7117 | -